MNXR163961: 12-hydroxyjasmonoyl-L-amino acid 12-hydroxylase

Reaction: 2 a reduced flavin + 2 O2 + (+)-7-epi-12-hydroxyjasmonoyl-L-phenylalanine = 2 an oxidized flavin + (+)-7-epi-12-hydroxy-12-oxojasmonoyl-L-phenylalanine + 3 H2O
Not balanced or not checked.
Compounds:
- a reduced flavin (MNXM728238; chebi:62787), C12H11N4O2*, charge 0, SMILES [*]N1C2=CC(C)=C(C)C=C2NC2=C1NC(=O)NC2=O
- O2 (MNXM735438; chebi:15379), O2, charge 0, SMILES O=O
- (+)-7-epi-12-hydroxyjasmonoyl-L-phenylalanine (MNXM818390; metacycM:CPD-19818), C21H26NO5, charge -1, SMILES O=C(C[C@H]1CCC(=O)[C@H]1C/C=C\CCO)N[C@@H](CC1=CC=CC=C1)C(=O)[O-]
- an oxidized flavin (MNXM729100; chebi:60531), C12H8N4O2*, charge -1, SMILES [*]N1C2=CC(C)=C(C)C=C2N=C2C(=O)[N-]C(=O)N=C21
- (+)-7-epi-12-hydroxy-12-oxojasmonoyl-L-phenylalanine (MNXM818392; metacycM:CPD-19820), C21H23NO6, charge -2, SMILES O=C([O-])C/C=C\C[C@@H]1C(=O)CC[C@@H]1CC(=O)N[C@@H](CC1=CC=CC=C1)C(=O)[O-]
- H2O (WATER; mnx:WATER), H2O, charge 0, SMILES [H]O[H]
EC numbers: 1.14.14.49 (12-hydroxyjasmonoyl-L-amino acid 12-hydroxylase)

The same reaction in each source database:
- MetaCyc RXN-18488: (+)-7-epi-12-hydroxyjasmonoyl-L-phenylalanine + 2 a reduced [NADPH-hemoprotein reductase] + 2 dioxygen => (+)-7-epi-12-hydroxy-12-oxojasmonoyl-L-phenylalanine + 2 an oxidized [NADPH-hemoprotein reductase] + 3 H2O + H+
